EC 4.1.2.43: 3-hexulose-6-phosphate synthase

Reaction catalysed:
- D-ribulose 5-phosphate + formaldehyde = D-arabino-hex-3-ulose 6-phosphate
Other names: 3-hexulosephosphate synthase; 3-hexulose phosphate synthase; D-arabino-3-hexulose 6-phosphate formaldehyde-lyase; HPS
Comments:
- Specific for formaldehyde and D-ribulose 5-phosphate as substrates.
- Ribose 5-phosphate, xylulose 5-phosphate, allulose 6-phosphate and fructose 6-phosphate cannot act as substrate.
- This enzyme, along with EC 5.3.1.27, plays a key role in the ribulose-monophosphate cycle of formaldehyde fixation, which is present in many microorganisms that are capable of utilizing C1-compounds.
- The hyperthermophilic and anaerobic archaeon Pyrococcus horikoshii OT3 constitutively produces a bifunctional enzyme that sequentially catalyzes the reactions of this enzyme and EC 5.3.1.27.
Class: Lyases (EC 4.-.-.-) > Carbon-carbon lyases (EC 4.1.-.-) > Aldehyde-lyases (EC 4.1.2.-)
Rhea reactions: D-ribulose 5-phosphate + formaldehyde = D-arabino-hex-3-ulose 6-phosphate (RHEA:25201)
Pathways recorded on its proteins:
- One-carbon metabolism; formaldehyde assimilation via RuMP pathway; D-fructose 6-phosphate from D-ribulose 5-phosphate and formaldehyde (18)
- Carbohydrate biosynthesis; D-ribose 5-phosphate biosynthesis (14)

Swiss-Prot proteins (33 in 30 organisms):
- Archaeoglobus fulgidus (strain ATCC 49558 / DSM 4304 / JCM 9628 / NBRC 100126 / VC-16): fae-hps (O28964)
- Bacillus subtilis (strain 168): hxlA (P42405)
- Methanocaldococcus jannaschii (strain ATCC 43067 / DSM 2661 / JAL-1 / JCM 10045 / NBRC 100440) (Methanococcus jannaschii): fae-hps (Q58842)
- Methanocella arvoryzae (strain DSM 22066 / NBRC 105507 / MRE50): fae-hps (Q0W644)
- Methanococcoides burtonii (strain DSM 6242 / NBRC 107633 / OCM 468 / ACE-M): fae-hps (Q12UK3)
- Methanoculleus marisnigri (strain ATCC 35101 / DSM 1498 / JR1): fae-hps (A3CUG8)
- Methanoregula boonei (strain DSM 21154 / JCM 14090 / 6A8): fae-hps (A7I6C9)
- Methanosarcina acetivorans (strain ATCC 35395 / DSM 2834 / JCM 12185 / C2A): fae-hps (Q8THA9)
- Methanosarcina barkeri (strain Fusaro / DSM 804): faeB-hpsB (Q46DY5), hpsA (Q46DA4)
- Methanosarcina mazei (strain ATCC BAA-159 / DSM 3647 / Goe1 / Go1 / JCM 11833 / OCM 88) (Methanosarcina frisia): fae-hps (Q8PXE1)
- Methanosphaera stadtmanae (strain ATCC 43021 / DSM 3091 / JCM 11832 / MCB-3): fae-hps (Q2NE86)
- Methanosphaerula palustris (strain ATCC BAA-1556 / DSM 19958 / E1-9c): fae-hps (B8GGX9)
- Methanospirillum hungatei JF-1 (strain ATCC 27890 / DSM 864 / NBRC 100397 / JF-1): fae-hps (Q2FQ74)
- Methanothermobacter thermautotrophicus (strain ATCC 29096 / DSM 1053 / JCM 10044 / NBRC 100330 / Delta H) (Methanobacterium thermoautotrophicum): fae-hps (O27518)
- Methanothrix thermoacetophila (strain DSM 6194 / JCM 14653 / NBRC 101360 / PT) (Methanosaeta thermophila): fae-hps (A0B7U9)
- Methylomonas aminofaciens: rmpA (Q48907)
- Mycobacterium gastri: rmpA (Q9LBW4)
- Staphylococcus aureus (strain COL): SACOL0617 (Q5HIA5)
- Staphylococcus aureus (strain MRSA252): SAR0574 (Q6GJ99)
- Staphylococcus aureus (strain MSSA476): SAS0528 (Q6GBR7)
- Staphylococcus aureus (strain MW2): MW0525 (Q8NXX1)
- Staphylococcus aureus (strain Mu50 / ATCC 700699): SAV0570 (Q99W39)
- Staphylococcus aureus (strain N315): SA0528 (Q7A774)
- Staphylococcus aureus (strain NCTC 8325 / PS 47): SAOUHSC_00553 (Q2G0K7)
- Staphylococcus aureus (strain USA300): SAUSA300_0555 (Q2FJ70)
- Staphylococcus aureus (strain bovine RF122 / ET3-1): SAB0520 (Q2YS94)
- Staphylococcus epidermidis (strain ATCC 12228 / FDA PCI 1200): SE_0341 (Q8CQ69)
- Staphylococcus epidermidis (strain ATCC 35984 / DSM 28319 / BCRC 17069 / CCUG 31568 / BM 3577 / RP62A): SERP0216 (Q5HRH7)
- Staphylococcus haemolyticus (strain JCSC1435): SH2420 (Q4L3P8)
- Staphylococcus saprophyticus subsp. saprophyticus (strain ATCC 15305 / DSM 20229 / NCIMB 8711 / NCTC 7292 / S-41): SSP1619 (Q49WT7), SSP1626 (Q49WT0), SSP2148 (Q49VB7)
